Dibenzothiophene degradation: steps and enzymes across species

Class: Sulfur metabolism. Curated in 4 organisms.

Members:
- Dibenzothiophene monooxygenase (EC 1.14.14.21), 5 proteins: dibenzothiophene + 2 FMNH2 + 2 O2 = dibenzothiophene 5,5-dioxide + 2 FMN + 2 H2O + 2 H(+); dibenzothiophene + FMNH2 + O2 = dibenzothiophene 5-oxide + FMN + H2O + H(+); dibenzothiophene 5-oxide + FMNH2 + O2 = dibenzothiophene 5,5-dioxide + FMN + H2O + H(+)
- Dibenzothiophene-sulfone monooxygenase (EC 1.14.14.22), 3 proteins: dibenzothiophene 5,5-dioxide + FMNH2 + NADH + O2 = 2'-hydroxybiphenyl-2-sulfinate + FMN + NAD(+) + H2O + H(+)
- 2'-hydroxybiphenyl-2-sulfinate desulfinase (EC 3.13.1.3), 3 proteins: 2'-hydroxybiphenyl-2-sulfinate + H2O = biphenyl-2-ol + sulfite + H(+)
- NADH:FMN oxidoreductase (EC 1.5.1.42), 3 proteins: FMNH2 + NAD(+) = FMN + NADH + 2 H(+)
- NADH:FMN oxidoreductase (EC 1.5.1.37, 1.5.1.42), 1 protein: FMNH2 + NAD(+) = FMN + NADH + 2 H(+); FADH2 + NAD(+) = FAD + NADH + 2 H(+)
